Reactions and enzymes of one metabolic pathway
1. (R)-(indol-3-yl)lactate + NAD+ = (indol-3-yl)pyruvate + NADH + H+
   enzyme: aromatic 2-oxoacid reductase (EC 1.1.1.110)
   note: natural substrates
   ids: MetaCyc INDOLELACTATE-DEHYDROGENASE-RXN; BRENDA BR29176
2. L-tryptophan + 2-oxoglutarate = (indol-3-yl)pyruvate + L-glutamate
   enzyme: aspartate transaminase (EC 2.6.1.1) [Homo sapiens GOT1L1, GOT1, GOT2; Mus musculus Got1l1, Got1, Got2; Saccharomyces cerevisiae S288C AAT2, AAT1; Escherichia coli K-12 aspC; Arabidopsis thaliana ASP1, ASP2, ASP3, ASP4, ASP5, PAT; Bacillus subtilis subsp. subtilis str. 168 aspB, yhdR]; diiodotyrosine transaminase (EC 2.6.1.24); thyroid-hormone transaminase (EC 2.6.1.26); tryptophan transaminase (EC 2.6.1.27) [Arabidopsis thaliana ISS1, TAA1, TAR1, TAR2]; tryptophan-phenylpyruvate transaminase (EC 2.6.1.28); 2-aminoadipate transaminase (EC 2.6.1.39) [Homo sapiens AADAT; Mus musculus Aadat; Saccharomyces cerevisiae S288C ARO8]; branched-chain-amino-acid transaminase (EC 2.6.1.42) [Homo sapiens BCAT1, BCAT2; Mus musculus Bcat1, Bcat2; Saccharomyces cerevisiae S288C BAT1, BAT2; Escherichia coli K-12 ilvE; Arabidopsis thaliana BCAT1, BCAT2, BCAT3, BCAT5, BCAT6; Bacillus subtilis subsp. subtilis str. 168 ilvE, ilvK]; tyrosine transaminase (EC 2.6.1.5) [Homo sapiens TAT; Mus musculus Tat; Arabidopsis thaliana ISS1, TAT]; aromatic-amino-acid transaminase (EC 2.6.1.57) [Saccharomyces cerevisiae S288C ARO8, ARO9; Escherichia coli K-12 tyrB]; kynurenine-oxoglutarate transaminase (EC 2.6.1.7) [Homo sapiens AADAT, GOT2, KYAT1, KYAT3; Mus musculus Aadat, Got2, Kyat1, Kyat3; Saccharomyces cerevisiae S288C ARO9, BNA3]; histidinol-phosphate transaminase (EC 2.6.1.9) [Saccharomyces cerevisiae S288C HIS5; Escherichia coli K-12 hisC; Arabidopsis thaliana HISN6A, HISN6B; Bacillus subtilis subsp. subtilis str. 168 hisC]
   note: natural substrates
   ids: KEGG R00684; MetaCyc TRYPTOPHAN-AMINOTRANSFERASE-RXN; SABIO-RK 1064; BRENDA BR47678
3. 3-(indol-3-yl)acryloyl-CoA + (R)-3-(indol-3-yl)lactate = 3-(indol-3-yl)acrylate + (R)-3-(indol-3-yl)lactoyl-CoA
   enzyme: 3-(aryl)acryloyl-CoA:(R)-3-(aryl)lactate CoA-transferase (EC 2.8.3.17)
   note: natural substrates
   ids: MetaCyc RXN-19895; BRENDA BR52902
4. 3-(1H-indol-3-yl)propanoate + oxidized electron-transfer flavoprotein + H+ = 3-(indol-3-yl)acrylate + reduced electron-transfer flavoprotein
   enzyme: 3-(aryl)acrylate reductase (EC 1.3.8.15)
   note: natural substrates, generic, protein
   ids: MetaCyc RXN-19885
5. (R)-3-(indol-3-yl)lactoyl-CoA = 3-(indol-3-yl)acryloyl-CoA + H2O
   enzyme: phenyllactyl-CoA dehydratase (EC 4.2.1.175)
   note: natural substrates
   ids: MetaCyc RXN-19896; BRENDA BR52949
Gene names in square brackets are Swiss-Prot proteins with that EC number.

Pathway: L-tryptophan degradation XIII (reductive Stickland reaction) (MetaCyc pathway; reactions matched in BKMS-react)